L-proline biosynthesis in Rhodopseudomonas palustris (strain BisB18)

Class: Amino-acid biosynthesis

Sub-pathway: L-glutamate 5-semialdehyde from L-glutamate
Step 1 of 2: Glutamate 5-kinase, gene proB (RPC_0158), UniProt Q21D03, EC 2.7.2.11
  L-glutamate + ATP = L-glutamyl 5-phosphate + ADP [RHEA:14877]
  Location: Cytoplasm
  Evidence for the pathway: by sequence model
Step 2 of 2: Gamma-glutamyl phosphate reductase, gene proA (RPC_0161), UniProt Q21D00, EC 1.2.1.41
  L-glutamate 5-semialdehyde + phosphate + NADP(+) = L-glutamyl 5-phosphate + NADPH + H(+) [RHEA:19541]
  Location: Cytoplasm
  Evidence for the pathway: by sequence model
